Organism: Methylacidiphilum infernorum (isolate V4) (Methylokorus infernorum (strain V4))

Sub-pathway: L-histidine from 5-phospho-alpha-D-ribose 1-diphosphate
Step 1 of 9: ATP phosphoribosyltransferase, gene hisG (Minf_0818), UniProt B3E177, EC 2.4.2.17
  1-(5-phospho-beta-D-ribosyl)-ATP + diphosphate = 5-phospho-alpha-D-ribose 1-diphosphate + ATP [RHEA:18473]
  Cofactors: Mg(2+)
  Regulation: Feedback inhibited by histidine.
  Location: Cytoplasm
  Function: Catalyzes the condensation of ATP and 5-phosphoribose 1-diphosphate to form N'-(5'-phosphoribosyl)-ATP (PR-ATP). Has a crucial role in the pathway because the rate of histidine biosynthesis seems to be controlled primarily by regulation of HisG enzymatic activity.
  Evidence for the pathway: by sequence model
Step 7 of 9: Histidinol-phosphate aminotransferase, gene hisC (Minf_0206), UniProt B3DXN2, EC 2.6.1.9
  L-histidinol phosphate + 2-oxoglutarate = 3-(imidazol-4-yl)-2-oxopropyl phosphate + L-glutamate [RHEA:23744]
  Cofactors: pyridoxal 5'-phosphate
  Evidence for the pathway: by sequence model

Pathway: L-histidine biosynthesis (amino-acid biosynthesis) in Methylacidiphilum infernorum (isolate V4) (Methylokorus infernorum (strain V4)).
